HuR-Tia1-Tiar-Hrnpu complex
Organism: Rattus norvegicus
Source: CORUM 5.0

Subunits:
Elavl1
Hnrnpu
Tia1
Tial1